MNXR150712: epiandrosterone:NAD+ oxidoreductase

Reaction: NADH + H(+) + 5alpha-androstan-3,17-dione = 3beta-hydroxy-5alpha-androstan-17-one + NAD(+)
Mass and charge balanced.
Compounds:
- NADH (MNXM10; chebi:57945), C21H27N7O14P2, charge -2, SMILES NC(=O)C1=CN([C@@H]2O[C@H](COP(=O)([O-])OP(=O)([O-])OC[C@H]3O[C@@H](N4C=NC5=C4N=CN=C5N)[C@H](O)[C@@H]3O)[C@@H](O)[C@H]2O)C=CC1
- H(+) (MNXM1; mnx:PROTON), H, charge 1, SMILES [H+]
- 5alpha-androstan-3,17-dione (MNXM730559; chebi:15994), C19H28O2, charge 0, SMILES C[C@]12CCC(=O)C[C@@H]1CC[C@@H]1[C@@H]2CC[C@]2(C)C(=O)CC[C@@H]12
- 3beta-hydroxy-5alpha-androstan-17-one (MNXM731757; chebi:541975), C19H30O2, charge 0, SMILES C[C@]12CC[C@H](O)C[C@@H]1CC[C@@H]1[C@@H]2CC[C@]2(C)C(=O)CC[C@@H]12
- NAD(+) (MNXM8; chebi:57540), C21H26N7O14P2, charge -1, SMILES NC(=O)C1=CC=C[N+]([C@@H]2O[C@H](COP(=O)([O-])OP(=O)([O-])OC[C@H]3O[C@@H](N4C=NC5=C4N=CN=C5N)[C@H](O)[C@@H]3O)[C@@H](O)[C@H]2O)=C1
EC numbers: 1.1.1.210 (3beta-(or 20alpha)-hydroxysteroid dehydrogenase); 1.1.1.357 (3alpha-hydroxysteroid 3-dehydrogenase); 1.1.1.50 (3alpha-hydroxysteroid 3-dehydrogenase (Si-specific)); 1.1.1.51 (3(or 17)beta-hydroxysteroid dehydrogenase)

The same reaction in each source database:
- KEGG R09956 (epiandrosterone:NAD+ oxidoreductase): Epiandrosterone + NAD+ <=> 5alpha-Androstane-3,17-dione + NADH + H+
- Rhea 42188: 3beta-hydroxy-5alpha-androstan-17-one + NAD(+) = 5alpha-androstan-3,17-dione + NADH + H(+)
- SABIO-RK 13781: NAD+ + Epiandrosterone = NADH + H+ + 5alpha-Androstane-3,17-dione
- ModelSEED rxn16803 (epiandrosterone:NAD+ oxidoreductase; R09956): NAD + Epiandrosterone = NADH + H+ + Androstanedione
